Reaction: p-Tosyl-L-arginine + methanol = TAMe + H2O
Mass and charge balanced.
Compounds:
- p-Tosyl-L-arginine (MNXM168819; sabiorkM:28850), C13H20N4O4S, charge 0, SMILES CC1=CC=C(S(=O)(=O)N[C@@H](CCCNC(=N)N)C(=O)O)C=C1
- methanol (MNXM729799; chebi:17790), CH4O, charge 0, SMILES [H]OC([H])([H])[H]
- TAMe (MNXM83317; chebi:62167), C14H22N4O4S, charge 0, SMILES COC(=O)[C@H](CCCNC(=N)N)NS(=O)(=O)C1=CC=C(C)C=C1
- H2O (WATER; mnx:WATER), H2O, charge 0, SMILES [H]O[H]

The same reaction in each source database:
- SABIO-RK: H2O + p-Tosyl-L-arginine methyl ester = Methanol + p-Tosyl-L-arginine

Names: mannan-binding lectin-associated serine protease-2; complement subcomponent C1s
EC numbers: 3.4.21; 3.4.21.104 (mannan-binding lectin-associated serine protease-2); 3.4.21.42 (complement subcomponent C1s)
Source identifiers: SABIO-RK 13483
MetaNetX MNXR132070
